Gamma-glutamyltranspeptidase (ggt, PA1338); also called Gamma-glutamyltranspeptidase large chain, Gamma-glutamyltranspeptidase small chain

Organism: Pseudomonas aeruginosa PAO1
Location: Periplasm
General function: Involved in gamma-glutamyltransferase activity
Specific function: (5-L-glutamyl)-peptide + an amino acid = peptide + 5-L-glutamyl amino acid

Reactions:
A (5-L-glutamyl)-peptide + an amino acid => a peptide + a 5-L-glutamyl amino acid

Gene Ontology:
Function: catalytic activity; gamma-glutamyltransferase activity; transferase activity; transferase activity, transferring acyl groups; transferase activity, transferring amino-acyl groups